HMGN3: pathway-derived functional interactions
Reactome functional interaction network. Organism: Homo sapiens.

- HMGN3 acts on [expression control] HIRA, PHF19, THAP7.